EIF2S2 (Homo sapiens): relations recorded in Comparative Toxicogenomics Database
Gene-to-gene relations here were derived automatically, often by joining two papers through a shared chemical. They need not mean that one gene acts on the other.

EIF2S2 has its expression controlled by FGF2 [PMID 37664457].
EIF2S2 has its state changed by AQP7 [PMID 11972053, 32406909]; AQP9 [PMID 11972053, 19341753, 32406909]; AS3MT [PMID 28537708, 32406909]; CTSL [PMID 23968587, 32406909]; GSTO1 [PMID 16930657, 32406909]; OGA; PNP [PMID 12928150, 19248796, 32406909]; SLCO1B1 [PMID 16479312, 32406909].
EIF2S2 is affected by 2,2',4,4'-Tetrabromodiphenyl ether [PMID 31675489]; 2,4-dibromophenyl 2,4,6-tribromophenyl ether [PMID 31675489]; 2-palmitoylglycerol [PMID 37199045]; 3,3',5,5'-tetrabromobisphenol A [PMID 31675489]; 4,4'-sulfonyldiphenol [PMID 34186270]; Bisphenol B [PMID 34186270]; Delta(9)-tetrahydrocannabinol [PMID 29691375]; FR900359 [PMID 37730182]; L-ascorbic acid [PMID 19197388]; Lactic Acid [PMID 30851411]; Resveratrol [PMID 23557933]; acetylsalicylic acid [PMID 15928584]; aflatoxin B1 [PMID 27153756]; all-trans-retinoic acid [PMID 33167477]; arsenite(3-) [PMID 32406909]; benzo[a]pyrene [PMID 27901495]; bisphenol A [PMID 20678512, 21786754, 30903817, 31675489, 37567409]; bisphenol F [PMID 34186270]; cadmium atom [PMID 35301059, 37325564]; cadmium dichloride [PMID 25596134]; caffeine [PMID 35688186]; calcitriol [PMID 15951637, 16847355]; carbamazepine [PMID 24752500, 25979313]; chloroacetaldehyde [PMID 25596134]; clodronic acid [PMID 25596134].
EIF2S2 is affected by coumarin [PMID 35688186]; deguelin [PMID 33512557]; deoxynivalenol [PMID 24247028]; diclofenac [PMID 24752500]; dicrotophos [PMID 28302478]; dioxygen [PMID 25596134]; enzyme inhibitor [PMID 23301498]; fenpyroximate [PMID 33512557]; genistein [PMID 22228119]; ivermectin [PMID 32959892]; ochratoxin A [PMID 30559759]; ozone [PMID 35430440]; paracetamol [PMID 29067470]; perfluorononanoic acid [PMID 32588087]; picoxystrobin [PMID 33512557]; quercetin [PMID 21632981]; ribonucleotide; sodium arsenite [PMID 30528433]; sunitinib [PMID 31533062]; tebufenpyrad [PMID 33512557]; thapsigargin [PMID 22378314, 24247028]; thifluzamide [PMID 33512557]; trichostatin A [PMID 28542535]; tunicamycin [PMID 22378314, 29453283].
EIF2S2 is in a complex with G3BP1.